Text mining of the figure suggests these Homo sapiens genes: GDF10, HSPA5, EIF4G2, PSMD2, VCP, CFDP1, GEMIN4, NPLOC4, SYVN1, PSMA1, PSMA2, PSMA3, PSMA4, PSMA5, PSMA6, PSMA7, PSMA8, PSMB1, PSMB10, PSMB2, PSMB3, PSMB4, PSMB5, PSMB6, PSMB7, PSMB8, PSMB9, PSMC1, PSMC2, PSMC3, PSMC4, PSMC5, PSMC6, PSMD1, PSMD10, PSMD11, PSMD12, PSMD13, PSMD14, PSMD3, PSMD4, PSMD5, PSMD6, PSMD7, PSMD8, PSMD9, PSME1, PSME2, PSME3, PSMF1, SEM1, USP5

Caption: Schematic illustration of the ERAD pathway. The first step of ERAD is substrate recognition. BiP recognizes and recruits nonglycosylated misfolded or unfolded proteins while ER resident lectins recognize glycosylated substrates. Substrate recognition is followed by retrotranslocation of substrates from the ER to the cytosol through translocon channels. The P97-UFD1-NPL4 complex facilitates the retrotranslocation of substrates that bind to P97. This complex serves as a platform for ubiquitination, which is carried out by E1 ubiquitin-activating enzymes, E2 ubiquitin-conjugating enzymes, and E3s such as HRD1. The polyubiquitinated protein is then degraded by the proteasome in the cytosol. A colored version of the figure is available online.
Paper: Unraveling the regulatory role of endoplasmic-reticulum-associated degradation in tumor immunity. Xiaodan Qin, et al. Crit Rev Biochem Mol Biol. ;55(4):322-353. PMC7644137, F1
Pathway figure: Unraveling the regulatory role of endoplasmic-reticulum-associated degradation in tumor immunity
